TunR2 regulon
Desulfomicrobium baculatum DSM 4028, RegPrecise 3

Biological process: Molybdenum homeostasis; Metabolite transport
Regulator family: TunR
Regulator locus tag: Dbac_3411
Regulog: TunR2 - Desulfovibrionales
Regulator type: Transcription factor
Regulation mode: activator
Size: 1 genes in 1 operons
Method: comparative genomics reconstruction; positions are relative to the first gene's start codon

Regulated operons:
Operon Dbac_2091
  Site: GTGACACGATAAAAATTAAAAAAATGTCTT at -114 (score 6.3)
  Dbac_2091: TSUP family transporter
